Data on one enzyme class from the literature (BRENDA) (part 2 of 4)
Reaction: ATP + L-serine + tRNASer = AMP + diphosphate + L-seryl-tRNASer

Gruic-Sovulj, I.; Landeka, I.; Soll, D.; Weygand-Durasevic, I. tRNA-dependent amino acid discrimination by yeast seryl-tRNA synthetase (2002), Eur. J. Biochem., 269, 5271-5279.
Organisms: Saccharomyces cerevisiae
Reaction and mechanism: ATP + L-serine + tRNASer = AMP + diphosphate + L-seryl-tRNASer (tRNA substrate discrimination mechanism)
Natural substrates and products: ATP + L-serine + tRNASer -> AMP + diphosphate + L-seryl-tRNASer
Substrates and products: ATP + L-serine + tRNASer -> AMP + diphosphate + L-seryl-tRNASer (wild-type and mutant tRNASer substrates, the enzyme complexed with 1 molecule of tRNASer is more specific and more efficient in catalyzing seryl-adenylate formation than the apoenzyme alone); about 0.4% misactivation of L-threonine by the enzyme compared to cognate L-serine, rate is decreased by binding of the tRNASer, the enzyme also performs the ATP-diphosphate exchange reaction
Cofactors: ATP (binding to the enzyme is not mediated by tRNA)
Activators (+): tRNASer (binding to the enzyme enhances the discrimination of the amino acid substrate and the activity, and diminishes the rate of misactivation of threonine, all due to a conformational chage in the enzymes active site)
KM: kinetic changes in presence of several tRNAs, nonchargeable and heterologous ones, in the ATP-diphosphate exchange assay; 0.0013 mM for ATP (ATP-diphosphate exchange assay, wild-type enzyme, pH 7.2, 30°C, in presence of tRNASer); 0.5 mM for L-serine (ATP-diphosphate exchange assay, wild-type enzyme, pH 7.2, 30°C, in absence of tRNASer)
kcat: changes in kcat in presence of several tRNAs, nonchargeable and heterologous ones, in the ATP-diphosphate exchange assay; 3.9 s-1 for ATP (ATP-diphosphate exchange assay, wild-type enzyme, pH 7.2, 30°C, in absence of tRNASer)
Variants: E281D/G291A (reduced activity compared to the wild-type enzyme)
pH optimum: 7.2 (assay at)
Temperature optimum: 30 °C (assay at)

Heckl, M.; Busch, K.; Gross, H.J. Minimal tRNASer and tRNASec substrates for human seryl-tRNA synthetase: contribution of tRNA domains to serylation and tertiary structure (1998), FEBS Lett., 427, 315-319.
Organisms: Homo sapiens
Natural substrates and products: ATP + L-serine + tRNASer -> AMP + diphosphate + L-seryl-tRNASer
Substrates and products: ATP + L-serine + tRNASec -> AMP + diphosphate + L-seryl-tRNASec (selenocysteine-incorporating tRNA wild-type and deletion mutants, secondary structures); ATP + L-serine + tRNASec mutant without anticodon arm -> ?; ATP + L-serine + tRNASer -> AMP + diphosphate + L-seryl-tRNASer (4 isoacceptors of tRNASer, and tRNASer deletion mutants, secondary structures, the anticodon arms D and T are not involved in tRNA substrate recognition by the enzyme, only in formation of the L-shaped tRNA structure); ATP + L-serine + tRNASer mutant without anticodon arm -> ?
Cofactors: ATP
KM: 0.00054 mM for tRNASer (pH 7.6, 37°C); 0.0011 mM for tRNASer mutant without anticodon arm (pH 7.6, 37°C); 0.0033 mM for tRNASec (pH 7.6, 37°C); 0.004 mM for tRNASec mutant without anticodon arm (pH 7.6, 37°C)
kcat: 0.005 s-1 for tRNASec mutant without anticodon arm (pH 7.6, 37°C); 0.007 s-1 for tRNASec (pH 7.6, 37°C); 0.023 s-1 for tRNASer mutant without anticodon arm (pH 7.6, 37°C); 0.062 s-1 for tRNASer (pH 7.6, 37°C)
Specific activity: wild-type and mutant tRNA substrates, relative activity
Localisation: cytoplasm
Source tissue: HeLa cell
Variants: deletion of any but the anticodon domain of tRNASer and tRNASec causes a dramatic loss of serine acceptance
pH optimum: 7.6 (assay at)
Temperature optimum: 37 °C (assay at)

Yokogawa, T.; Shimada, N.; Takeuchi, N.; Benkowski, L.; Suzuki, T.; Omori, A.; Ueda, T.; Nishikawa, K.; Spremulli, L.L.; Watanabe, K. Characterization and tRNA recognition of mammalian mitochondrial seryl-tRNA synthetase (2000), J. Biol. Chem., 275, 19913-19920.
Organisms: Bos taurus, Homo sapiens, Mus musculus
Reaction and mechanism: ATP + L-serine + tRNASer = AMP + diphosphate + L-seryl-tRNASer (the tRNA recognition mechanism of mammalian mitochondrial enzyme differs considerably from that of its prokaryotic counterpart) [Homo sapiens, Mus musculus]; ATP + L-serine + tRNASer = AMP + diphosphate + L-seryl-tRNASer (the tRNA recognition mechanism of mammalian mitochondrial enzymediffers considerably from that of its prokaryotic counterpart) [Bos taurus]
Natural substrates and products: ATP + L-serine + tRNASer -> AMP + diphosphate + L-seryl-tRNASer [Bos taurus, Homo sapiens, Mus musculus]
Substrates and products: ATP + L-serine + tRNASerGCU -> AMP + diphosphate + L-seryl-tRNASerGCU (GCU for codon AGY, unusual tRNASer substrate, the mitochondrial isozyme aminoacylates both mitochondrial tRNASer types, the first corresponding to the codon AGY lacking the entire D arm) [Bos taurus]; ATP + L-serine + tRNASerUGA -> AMP + diphosphate + L-seryl-tRNASerUGA (UGA for codon UCN, unusual tRNASer substrate, the mitochondrial isozyme aminoacylates both mitochondrial tRNASer types, the second corresponding to the codon UCN with a different cloverleaf structure) [Bos taurus]
Cofactors: ATP [Bos taurus, Homo sapiens, Mus musculus]
KM: 0.22 mM for tRNASerUGA (pH 8.5, 37°C) [Bos taurus]; 0.37 mM for tRNASerGCU (pH 8.5, 37°C) [Bos taurus]
kcat: 0.35 s-1 for tRNASerGCU (pH 8.5, 37°C) [Bos taurus]; 0.63 s-1 for tRNASerUGA (pH 8.5, 37°C) [Bos taurus]; 6.08 s-1 for tRNASerUGA (pH 8.5, 37°C) [Bos taurus]
Specific activity: 0.0068 µmol/min/mg (purified mitochondrial isozyme) [Bos taurus]
Localisation: mitochondrion (mitochondrial isozyme) [Bos taurus, Homo sapiens, Mus musculus]
Source tissue: liver [Bos taurus]
Subunits: dimer (2 * 53000, alpha2, SDS-PAGE) [Bos taurus]
Molecular weight: 53000 Da (2 * 53000, alpha2, SDS-PAGE) [Bos taurus]; 100000 Da (gel filtration) [Bos taurus]
Cloning: DNA and amino acid sequence determination and analysis [Bos taurus, Mus musculus]; DNA and amino acid sequence determination and analysis, chromosomal localization at 19q13.1 [Homo sapiens]
Purification: 2400fold from liver, mitochondrial isozyme [Bos taurus]

Shimada, N.; Suzuki, T.; Watanabe, K. Dual mode recognition of two isoacceptor tRNAs by mammalian mitochondrial seryl-tRNA synthetase (2001), J. Biol. Chem., 276, 46770-46778.
Organisms: Bos taurus
Reaction and mechanism: ATP + L-serine + tRNASer = AMP + diphosphate + L-seryl-tRNASer (tRNA recoginition mechanism, dual recognition mode for isoacceptors, the mitochondrial isozyme specifically recognizes the TPiC loop sequence in each isoacceptor)
Natural substrates and products: ATP + L-serine + tRNASer -> AMP + diphosphate + L-seryl-tRNASer
Substrates and products: ATP + L-serine + tRNASerGCU -> AMP + diphosphate + L-seryl-tRNASerGCU (GCU for codon AGY, unusual tRNASer substrate, the mitochondrial isozyme aminoacylates both mitochondrial tRNASer types, the first corresponding to the codon AGY lacking the entire D arm); ATP + L-serine + tRNASerUGA -> AMP + diphosphate + L-seryl-tRNASerUGA (UGA for codon UCN, unusual tRNASer substrate, the mitochondrial isozyme aminoacylates both mitochondrial tRNASer types, the second corresponding to the codon UCN with a different cloverleaf structure); substrate specificity with diverse mutant variants of tRNASerUGA and tRNASerGCU with the recombinant mitochondrial isozyme, overview
Cofactors: ATP
KM: kinetics with diverse mutant variants of tRNASerUGA and tRNASerGCU with the recombinant mitochondrial isozyme, overview; 0.22 mM for tRNASerUGA (native wild-type enzyme, pH 8.5, 37°C); 0.29 mM for tRNASerUGA (recombinant wild-type enzyme, pH 8.5, 37°C); 0.35 mM for tRNASerGCU (recombinant wild-type enzyme, pH 8.5, 37°C); 0.37 mM for tRNASerGCU (native wild-type enzyme, pH 8.5, 37°C)
kcat: kcat for diverse mutant variants of tRNASerUGA and tRNASerGCU with the recombinant mitochondrial isozyme, overview; 0.35 s-1 for tRNASerGCU (native wild-type enzyme, pH 8.5, 37°C); 0.63 s-1 for tRNASerUGA (native wild-type enzyme, pH 8.5, 37°C); 0.64 s-1 for tRNASerGCU (recombinant wild-type enzyme, pH 8.5, 37°C); 0.67 s-1 for tRNASerUGA (recombinant wild-type enzyme, pH 8.5, 37°C); 6.08 s-1 for tRNASerUGA (native wild-type enzyme, pH 8.5, 37°C); 6.08 s-1 for tRNASerUGA (recombinant wild-type enzyme, pH 8.5, 37°C); 6.08 s-1 for tRNASerGCU (recombinant wild-type enzyme, pH 8.5, 37°C)
Localisation: mitochondrion
Source tissue: liver
Subunits: dimer (2 * 57000, recombinant mitochondrial isozyme, SDS-PAGE)
Molecular weight: 57000 Da (2 * 57000, recombinant mitochondrial isozyme, SDS-PAGE); 109000 Da (recombinant mitochondrial isozyme, gel filtration)
Cloning: expresssion of the mitochondrial isozyme in Escherichia coli BL21(DE3)

Rokov, J.; Soll, D.; Weygand-Durasevic, I. Maize mitochondrial seryl-tRNA synthetase recognizes Escherichia coli tRNA(Ser) in vivo and in vitro (1998), Plant Mol. Biol., 38, 497-502.
Organisms: Zea mays
Natural substrates and products: ATP + L-serine + tRNASer -> AMP + diphosphate + L-seryl-tRNASer (tRNASer from Escherichia coli)
Substrates and products: ATP + L-serine + tRNASer -> AMP + diphosphate + L-seryl-tRNASer (tRNASer from Escherichia coli, only poor activity with a substrate from yeast)
Cofactors: ATP
Localisation: mitochondrion
Subunits: x * 48700, recombinant enzyme, SDS-PAGE
Molecular weight: 48700 Da (x * 48700, recombinant enzyme, SDS-PAGE)
Cloning: gene SerZMm, DNA and amino acid sequence determination and analysis, functional complementation by expression of the mature enzyme in a temperature-sensitive serS mutant strain of Escherichia coli, overexpression in Escherichia coli BL21(DE3)

Chimnaronk, S.; Jeppesen, M.G.; Shimada, N.; Suzuki, T.; Nyborg, J.; Watanabe, K. Crystallization and preliminary X-ray diffraction study of mammalian mitochondrial seryl-tRNA synthetase (2004), Acta Crystallogr. Sect. D, 40, 1319-1322.
Organisms: Bos taurus
Crystal structure: sitting-drop vapour-diffusion method. Crystals grew in a very narrow range of conditions using PEG 8000 as precipitant at room temperature. An appropriate concentration of lithium sulfate was critical for crystal nucleation. Crystals diffracted well beyond a resolution of 1.6 A and were found to belong to the orthorhombic space group C222(1), with unit-cell parameters a = 79.89 A, b = 230.42 A, c = 135.60 A. There is one dimer in the asymmetric unit, with a solvent content of 55%
Cloning: overexpression in Escherichia coli

Chimnaronk, S.; Jeppesen, M.G.; Shimada, N.; Suzuki, T.; Nyborg, J.; Watanabe, K. Crystallization and preliminary X-ray diffraction study of mammalian mitochondrial seryl-tRNA synthetase (2004), Acta Crystallogr. Sect. D, 60, 1319-1322.
Organisms: Bos taurus
Localisation: mitochondrion
Crystal structure: recombinant enzyme, hanging drop vapor-diffusion method. Crystals diffract well beyond a resolution of 1.16 A and belong to the orthorhombic space group C222(1), with unit cell parameters a = 79.89, b = 230.42, c = 13560. There is one dimer in the asymmetric unit, with a solvent content of 55%
Cloning: overexpression in Escherichia coli
Purification: recombinant enzyme

Gibbons, W.J., Jr.; Yan, Q.; Li, R.; Li, X.; Guan, M.X. Genomic organization, expression, and subcellular localization of mouse mitochondrial seryl-tRNA synthetase (2004), Biochem. Biophys. Res. Commun., 317, 774-778.
Organisms: Mus musculus
Localisation: mitochondrion mtSerRS localizes exclusively in the mitochondria
Source tissue: brain expression at low level; heart high expression; inner ear; kidney high expression; liver high expression; lung low expression; skeletal muscle expression at low level; spleen low expression; testis low expression

Chimnaronk, S.; Gravers Jeppesen, M.; Suzuki, T.; Nyborg, J.; Watanabe, K. Dual-mode recognition of noncanonical tRNAs(Ser) by seryl-tRNA synthetase in mammalian mitochondria (2005), EMBO J., 24, 3369-3379.
Organisms: Bos taurus
Localisation: mitochondrion
Source tissue: liver
Crystal structure: crystal structure of mtRS in complex with seryl adenylate at 1.65 A resolution, space group P222(1) with unit cell parameters a = 79.9, b = 230 A, c = 135.6 A

Bilokapic, S.; Korencic, D.; Soll, D.; Weygand-Durasevic, I. The unusual methanogenic seryl-tRNA synthetase recognizes tRNASer species from all three kingdoms of life (2004), Eur. J. Biochem., 271, 694-702.
Organisms: Methanocaldococcus jannaschii, Methanococcus maripaludis
Substrates and products: ATP + L-serine + tRNASer -> AMP + diphosphate + L-seryl-tRNASer (the seryl-tRNA synthetase recognizes eukaryotic and bacterial tRNASer, in addition to the homologous tRNASer and tRNASec) [Methanocaldococcus jannaschii, Methanococcus maripaludis]
Subunits: dimer [Methanocaldococcus jannaschii, Methanococcus maripaludis]
pI: 5.8 (isoelectric focusing) [Methanococcus maripaludis]; 7.9 (isoelectric focusing) [Methanocaldococcus jannaschii]
Cloning: overexpression in Escherichia coli [Methanocaldococcus jannaschii, Methanococcus maripaludis]
Purification: recombinant [Methanocaldococcus jannaschii, Methanococcus maripaludis]

Ahel, D.; Slade, D.; Mocibob, M.; Soll, D.; Weygand-Durasevic, I. Selective inhibition of divergent seryl-tRNA synthetases by serine analogues (2005), FEBS Lett., 579, 4344-4348.
Organisms: Methanosarcina barkeri
Substrates and products: ATP + L-serine + tRNASer -> AMP + diphosphate + L-seryl-tRNASer
Inhibitors (-): serinamide (inhibition of methanogenic type seryl-tRNA synthetase, no inhibition of bacterial type seryl-tRNA synthetase); serine hydroxamate; serine methyl ester
Ki: 0.0032 mM for serinamide (methanogenic type seryl-tRNA synthetase); 0.18 mM for serine hydroxamate (methanogenic type seryl-tRNA synthetase); 0.55 mM for serine methyl ester (methanogenic type seryl-tRNA synthetase); 1 mM for serinamide (bacterial type seryl-tRNA synthetase); 1.6 mM for serine hydroxamate (bacterial type seryl-tRNA synthetase); 3.5 mM for serine methyl ester (bacterial type seryl-tRNA synthetase)
Cloning: expression in Escherichia coli

Lukash, T.O.; Turkivska, H.V.; Negrutskii, B.S.; El'skaya, A.V. Chaperone-like activity of mammalian elongation factor eEF1A: renaturation of aminoacyl-tRNA synthetases (2004), Int. J. Biochem. Cell Biol., 36, 1341-1347.
Organisms: Oryctolagus cuniculus
Source tissue: liver
Renaturation: eukaryotic translational elongation factor eEF1A promotes renaturation. Full recovery of seryl-tRNA synthetase is achieved in presence of 0.004 mM eEF1A. Denaturation by 200fold dilution in 10 mM Tris-HCl buffer, pH 7.6, containing 10 mM 2-mercaptoethanol, to final concentrations of 60 nM for SerRS, incubation at 42°C

Korencic, D.; Polycarpo, C.; Weygand-Durasevic, I.; Soll, D. Differential modes of transfer RNASer recognition in Methanosarcina barkeri (2004), J. Biol. Chem., 279, 48780-48786.
Organisms: Methanosarcina barkeri
Substrates and products: ATP + L-serine + tRNASer -> AMP + diphosphate + L-seryl-tRNASer (reaction with tRNASer variants. Two dissimilar seryl-transfer RNA synthases exist in Methanosarcina barkeri, one of bacterial type and the other resembling SerRS present only in some methanogenic archaea. The anticodon stem base pair G30:C40, a determinant for the specific tRNASer recognition, contributes to the efficiency of serylation in both seryl-transfer RNA synthases. The two seryl-transfer RNA synthases do not possess a uniform mode of tRNASer recognition. The methanogenic seryl-transfer RNA synthase relies on G1:C72 identity and on the number of unpaired nucleotides at the base of the variable stem for tRNASer recognition, unlike its bacterial type counterpart); ATP + L-serine + tRNASer(CGA) -> AMP + diphosphate + L-seryl-tRNASer(CGA); ATP + L-serine + tRNASer(GCU) -> AMP + diphosphate + L-seryl-tRNASer(GCU); ATP + L-serine + tRNASer(GGA) -> AMP + diphosphate + L-seryl-tRNASer(GGA)
KM: Km-values for different tRNASer variants; 0.0013 mM for tRNASer(GCU) (pH 7.2, 37°C, bacterial type SerRS); 0.0026 mM for tRNASer(GGA) (pH 7.2, 37°C, bacterial type SerRS); 0.0029 mM for tRNASer(CGA) (pH 7.2, 37°C, bacterial type SerRS); 0.003 mM for tRNASer(CGA) (pH 7.2, 37°C, methanogenic SerRS); 0.0047 mM for tRNASer(GGA) (pH 7.2, 37°C, methanogenic SerRS); 0.0053 mM for tRNASer(GCU) (pH 7.2, 37°C, methanogenic SerRS)
kcat: turnover numbers for different tRNASer variants; 0.9 s-1 for tRNASer(GGA) (pH 7.2, 37°C, bacterial type SerRS); 0.92 s-1 for tRNASer(GCU) (pH 7.2, 37°C, bacterial type SerRS); 1.07 s-1 for tRNASer(CGA) (pH 7.2, 37°C, bacterial type SerRS); 1.13 s-1 for tRNASer(GCU) (pH 7.2, 37°C, methanogenic SerRS); 3.05 s-1 for tRNASer(CGA) (pH 7.2, 37°C, methanogenic SerRS); 4.4 s-1 for tRNASer(GGA) (pH 7.2, 37°C, methanogenic SerRS)

Kim, Y.K.; Lee, J.Y.; Cho, H.S.; Lee, S.S.; Ha, H.J.; Kim, S.; Choi, D.; Pai, H.S. Inactivation of organellar glutamyl- and seryl-tRNA synthetases leads to developmental arrest of chloroplasts and mitochondria in higher plants (2005), J. Biol. Chem., 280, 37098-37106.
Organisms: Nicotiana benthamiana
Natural substrates and products: ATP + L-serine + tRNASer -> AMP + diphosphate + L-seryl-tRNASer (gene silencing of the Nicotiana benthamiana SerRS causes severe leaf yellowing and abnormal leaf morphology, while maintaining almost normal plant growth. At the cell level depletion of the NcSRS gene results in dramatically reduced numbers of chloroplasts with reduced sizes and chlorophyll content. The numbers and/or physiology of mitochondria are also severely affected. The abnormal chloroplasts lack most of the thylakoid membranes and appear to be degenerating, whereas some of them show doublet morphology, indicating defective chloroplast division)
Substrates and products: ATP + L-serine + tRNASer -> AMP + diphosphate + L-seryl-tRNASer

Rokov-Plavec, J.; Bilokapic, S.; Gruic-Sovulj, I.; Mocibob, M.; Glavan, F.; Brgles, M.; Weygand-Durasevic, I. Unilateral flexibility in tRNASer recognition by heterologous seryl-tRNA synthetases (2004), Period. Biol., 106, 147-154.
Organisms: Escherichia coli, Methanocaldococcus jannaschii, Methanococcus maripaludis, Methanopyrus kandleri
Substrates and products: ATP + L-serine + tRNASer -> AMP + diphosphate + L-seryl-tRNASer (serylates tRNASer from methanobacteria and Escherichia coli, no activity with tRNASer from Saccharomyces cerevisiae) [Methanopyrus kandleri]; ATP + L-serine + tRNASer -> AMP + diphosphate + L-seryl-tRNASer (serylates tRNASer from methanobacteria, Escherichia coli and Saccharomyces cerevisiae) [Methanocaldococcus jannaschii, Methanococcus maripaludis]; ATP + L-serine + tRNASer -> AMP + diphosphate + L-seryl-tRNASer (the enzyme only recognizes cognate tRNA) [Escherichia coli]

Foerster, C.; Brauer, A.B.; Fuerste, J.P.; Betzel, C.h.; Weber, M.; Cordes, F.; Erdmann, V.A. Superposition of a tRNASer acceptor stem microhelix into the seryl-tRNA synthetase complex (2007), Biochem. Biophys. Res. Commun., 362, 415-418.
Organisms: Thermus thermophilus
Natural substrates and products: ATP + L-serine + tRNASer -> AMP + diphosphate + L-seryl-tRNASer
Substrates and products: ATP + L-serine + tRNASer -> AMP + diphosphate + L-seryl-tRNASer (a two-step reaction, seryl-tRNA synthetase is a class II synthetase depending on rather few and simple identity elements in tRNASer to determine the amino acid specificity, tRNASer acceptor stem microhelices can be aminoacylated with serine as part of the tRNA a valuable tool for investigating the structural motifs in a tRNASer-seryl-tRNA synthetase complex, tRNASer secondary structure, overview)
Cofactors: ATP
Metals and ions: Mg2+
Crystal structure: tRNASer-seryl-tRNA synthetase complex, X-ray diffraction structure determination and analysis at 2.9 A resolution, the 1.8 A-resolution tRNASer acceptor stem crystal structure is superimposed to a 2.9 A-resolution crystal structure of a tRNASer-seryl-tRNA synthetase complex for a visualization of the binding environment of the tRNASer microhelix, modeling

Bilokapic, S.; Maier, T.; Ahel, D.; Gruic-Sovulj, I.; Soell, D.; Weygand-Durasevic, I.; Ban, N. Structure of the unusual seryl-tRNA synthetase reveals a distinct zinc-dependent mode of substrate recognition (2006), EMBO J., 25, 2498-2509.
Organisms: Methanosarcina barkeri
Reaction and mechanism: ATP + L-serine + tRNASer = AMP + diphosphate + L-seryl-tRNASer (reaction mechanism)
Natural substrates and products: ATP + L-serine + tRNASer -> AMP + diphosphate + L-seryl-tRNASer
Substrates and products: ATP + L-serine + tRNASer -> AMP + diphosphate + L-seryl-tRNASer (zinc-dependent serine recognition mechanism, N-terminal tRNA-binding domain structure, serine-binding site structure, overview); L-threonine is a poor substrate, L-cysteine is no substrate for the SerRS, the methanogenic enzyme has evolved two distinct mechanisms for the recognition of the same amino-acid substrate, overview
Cofactors: ATP (ATP-binding site structure, overview)
Metals and ions: Mg2+; Zn2+ (absolute requirement of the metal ion for enzymatic activity, active site binding structure, tetra-coordinated by Cys306, Glu355 and Cys461, binds the amino group of the serine substrate)
KM: 0.000104 mM for L-serine
kcat: 1.7 s-1 for L-serine
Subunits: homology modelling of the tRNA-enzyme complex
pH optimum: 7 (assay at)
Temperature optimum: 37 °C (assay at)
Crystal structure: SerRS free and in complex with ATP, serine and the nonhydrolysable seryl-adenylate analogue 5'-O-(N-serylsulfamoyl) adenosine, X-ray diffraction structure determination and anaylsis at 2.5 A resolution
Cloning: expression of SerRS in Escherichia coli
Purification: recombinant SerRS from Escherichia coli by Ni2þ-chelating and cation-exchange chromatography, and gel filtration

Godinic, V.; Mocibob, M.; Rocak, S.; Ibba, M.; Weygand-Durasevic, I. Peroxin Pex21p interacts with the C-terminal noncatalytic domain of yeast seryl-tRNA synthetase and forms a specific ternary complex with tRNA(Ser) (2007), FEBS J., 274, 2788-2799.
Organisms: Saccharomyces cerevisiae
Natural substrates and products: ATP + L-serine + tRNASer -> AMP + diphosphate + L-seryl-tRNASer
Substrates and products: ATP + L-serine + tRNASer -> AMP + diphosphate + L-seryl-tRNASer (role of Pex21p in enhancing cognate tRNA binding by SerRS)
Cofactors: ATP
Metals and ions: Mg2+
Activators (+): Pex21p (the enzyme interacts with the peroxisome biogenesis-related factor Pex21p, the C-terminally appended domain of yeast seryl-tRNA synthetase does not participate in substrate binding, but instead is required for association with Pex21p, Pex21p does not directly bind tRNA, and nor does it possess a tRNA-binding motif, but it instead participates in the formation of a specific ternary complex with seryl-tRNA synthetase and tRNASer, strengthening the interaction of seryl-tRNA synthetase with its cognate tRNASer, overview)
KM: kinetcis
Variants: construction of several deletion mutants of seryl-tRNA synthetase, deletion of the 13 C-terminal amino acids abolishes Pex21p binding to seryl-tRNA synthetase, overview
pH optimum: 7.5 (assay at)
Temperature optimum: 30 °C (assay at)
Cloning: expression in strain L40, SerRS mutant enzyme-Pex21p interaction analysis using the yeast two-hybrid system, overview, expression of His-tagged wild-type and mutant enzymes in Escherichia coli strain BL21(DE3)
Purification: recombinant His-tagged wild-type and mutant enzymes in Escherichia coli strain BL21(DE3) by nickel affinity chromatography, recombinant mutant enzymes from strain L40 by anion and cation exchange chromatography

Garg, R.P.; Gonzalez, J.M.; Parry, R.J. Biochemical characterization of VlmL, a Seryl-tRNA synthetase encoded by the valanimycin biosynthetic gene cluster (2006), J. Biol. Chem., 281, 26785-26791.
Organisms: Streptomyces avermitilis, Streptomyces coelicolor, Streptomyces viridifaciens
Natural substrates and products: ATP + L-serine + tRNASer <=> AMP + diphosphate + L-seryl-tRNASer [Streptomyces coelicolor, Streptomyces avermitilis, Streptomyces viridifaciens]; SerRS represents the housekeeping seryl-tRNA synthetase in the organism, one role of protein VlmL in valanimycin biosynthesis is to produce seryl-tRNA, which is then utilized for a subsequent step in the biosynthetic pathway, biosynthetic pathway for the antibiotic valanimycin, overview [Streptomyces viridifaciens]
Substrates and products: proteins VlmL and SvsR, both involved in valanimycin biosynthesis, are able to catalyze a serine-dependent exchange of diphosphate into ATP and to aminoacylate total Escherichia coli tRNA with L-serine, SvsR is catalytically more efficient than VlmL, overview [Streptomyces viridifaciens]
Cofactors: ATP [Streptomyces coelicolor, Streptomyces avermitilis, Streptomyces viridifaciens]
Metals and ions: Mg2+ [Streptomyces coelicolor, Streptomyces avermitilis, Streptomyces viridifaciens]
KM: kinetics [Streptomyces viridifaciens]
pH optimum: 7.2 (aminoacylation assay at) [Streptomyces viridifaciens]; 7.5 (ATP-diphosphate exchange assay at) [Streptomyces viridifaciens]
Temperature optimum: 30 °C (ATP-diphosphate exchange assay at) [Streptomyces viridifaciens]; 35 °C (aminoacylation assay at) [Streptomyces viridifaciens]
Cloning: gene serS, phylogenetic analysis [Streptomyces coelicolor]; gene serS2, phylogenetic analysis [Streptomyces avermitilis]; genes vlmL and svsR, DNA and amino acid sequence determination and analysis from strain MG456-hF10, phylogenetic analysis, overexpression of soluble VlmL and SvsR in Escherichia coli strain BL21(DE3) [Streptomyces viridifaciens]

Geslain, R.; Aeby, E.; Guitart, T.; Jones, T.E.; Castro de Moura, M.; Charriere, F.; Schneider, A.; Ribas de Pouplana, L. Trypanosoma seryl-tRNA synthetase is a metazoan-like enzyme with high affinity for tRNASec (2006), J. Biol. Chem., 281, 38217-38225.
Organisms: Trypanosoma brucei, Trypanosoma cruzi
Natural substrates and products: ATP + L-serine + tRNASec -> AMP + diphosphate + L-seryl-tRNASec (SerRS also aminoacylates tRNASec with serine as the first step for the incorporation of selenocysteine into proteins, SerRS is essential for growth Trypanosoma brucei and is responsible for the serylation of both tRNASer and tRNASec) [Trypanosoma brucei]; ATP + L-serine + tRNASec -> AMP + diphosphate + L-seryl-tRNASec (SerRS also aminoacylates tRNASec with serine as the first step for the incorporation of selenocysteine into proteins, SerRS is responsible for the serylation of both tRNASer and tRNASec) [Trypanosoma cruzi]; ATP + L-serine + tRNASer -> AMP + diphosphate + L-seryl-tRNASer (responsible for the serylation of both tRNASer and tRNASec) [Trypanosoma cruzi]; ATP + L-serine + tRNASer -> AMP + diphosphate + L-seryl-tRNASer (tRNASec, unlike most trypanosomal tRNAs, is exclusively localized in the cytosol, SerRS is essential for growth Trypanosoma brucei and is responsible for the serylation of both tRNASer and tRNASec) [Trypanosoma brucei]
Substrates and products: ATP + L-serine + tRNASec -> AMP + diphosphate + L-seryl-tRNASec (SerRS also aminoacylates tRNASec with serine as the first step for the incorporation of selenocysteine into proteins) [Trypanosoma cruzi]; ATP + L-serine + tRNASecUCA -> AMP + diphosphate + L-seryl-tRNASecUCA (SerRS also aminoacylates tRNASec with serine as the first step for the incorporation of selenocysteine into proteins) [Trypanosoma brucei]; ATP + L-serine + tRNASer -> AMP + diphosphate + L-seryl-tRNASer [Trypanosoma cruzi]; ATP + L-serine + tRNASerCGA -> AMP + diphosphate + L-seryl-tRNASerCGA [Trypanosoma brucei]
Cofactors: ATP [Trypanosoma brucei, Trypanosoma cruzi]
Metals and ions: Mg2+ [Trypanosoma brucei, Trypanosoma cruzi]
Inhibitors (-): Trypanosoma brucei is highly sensitive to the action of specific selenoprotein inhibitors [Trypanosoma brucei]
KM: kinetics [Trypanosoma brucei]; 0.0004 mM for tRNASecUCA (pH 7.6, 37°C, recombinant enzyme) [Trypanosoma brucei]; 0.0032 mM for tRNASerCGA (pH 7.6, 37°C, recombinant enzyme) [Trypanosoma brucei]
Variants: RNAi-mediated ablation of SerRS using stem-loop constructs containing the puromycin resistance gene, overview [Trypanosoma brucei]
pH optimum: 7.6 (assay at) [Trypanosoma brucei, Trypanosoma cruzi]
Temperature optimum: 37 °C (assay at) [Trypanosoma brucei, Trypanosoma cruzi]
Cloning: gene encoding SerRS, DNA and amino acid sequence determination and analysis, sequence comparison, phylogenetic analysis, expression of His-tagged SerRS in Escherichia coli [Trypanosoma cruzi]; gene SerS, DNA and amino acid sequence determination and analysis, sequence comparison, phylogenetic analysis [Trypanosoma brucei]
Purification: recombinant His-tagged SerRS from Escherichia coli by nickel affinity chromatography [Trypanosoma cruzi]

Enzyme: EC 6.1.1.11: serine-tRNA ligase.
Gruic-Sovulj 2002, Protein: purified recombinant wild-type and mutant enzyme
Gruic-Sovulj 2002, Names used: 62 kDa RNA-binding protein; Serine transfer RNA synthetase; Serine translase; Serine--tRNA ligase; SerRS; SerRSmt; SERSEC; Seryl-transfer ribonucleate synthetase; Seryl-transfer ribonucleic acid synthetase; Seryl-transfer RNA synthetase; Seryl-tRNA synthetase; Synthetase, seryl-transfer ribonucleate
Heckl 1998, Protein: class II enzyme
Heckl 1998, Names used: 62 kDa RNA-binding protein; Serine transfer RNA synthetase; Serine translase; Serine--tRNA ligase; SerRS; SerRSmt; SERSEC; Seryl-transfer ribonucleate synthetase; Seryl-transfer ribonucleic acid synthetase; Seryl-transfer RNA synthetase; Seryl-tRNA synthetase; Synthetase, seryl-transfer ribonucleate
Yokogawa 2000, Protein: SARS2 (Q9N0F3) [Bos taurus]; SARS2 (Q9NP81) [Homo sapiens]; Sars2 (Q9JJL8) [Mus musculus]
Yokogawa 2000, Names used: 62 kDa RNA-binding protein [Bos taurus, Homo sapiens, Mus musculus]; Serine transfer RNA synthetase [Bos taurus, Homo sapiens, Mus musculus]; Serine translase [Bos taurus, Homo sapiens, Mus musculus]; Serine--tRNA ligase [Bos taurus, Homo sapiens, Mus musculus]; SerRS [Bos taurus, Homo sapiens, Mus musculus]; SerRSmt [Bos taurus, Homo sapiens, Mus musculus]; SERSEC [Bos taurus, Homo sapiens, Mus musculus]; Seryl-transfer ribonucleate synthetase [Bos taurus, Homo sapiens, Mus musculus]; Seryl-transfer ribonucleic acid synthetase [Bos taurus, Homo sapiens, Mus musculus]; Seryl-transfer RNA synthetase [Bos taurus, Homo sapiens, Mus musculus]; Seryl-tRNA synthetase [Bos taurus, Homo sapiens, Mus musculus]; Synthetase, seryl-transfer ribonucleate [Bos taurus, Homo sapiens, Mus musculus]
Shimada 2001, Protein: SARS2 (Q9N0F3)
Shimada 2001, Names used: 62 kDa RNA-binding protein; Serine transfer RNA synthetase; Serine translase; Serine--tRNA ligase; SerRS; SerRSmt; SERSEC; Seryl-transfer ribonucleate synthetase; Seryl-transfer ribonucleic acid synthetase; Seryl-transfer RNA synthetase; Seryl-tRNA synthetase; Synthetase, seryl-transfer ribonucleate
Rokov 1998, Protein: O82110 (gene SerZMm)
Rokov 1998, Names used: 62 kDa RNA-binding protein; Serine transfer RNA synthetase; Serine translase; Serine--tRNA ligase; SerRS; SerRSmt; SERSEC; Seryl-transfer ribonucleate synthetase; Seryl-transfer ribonucleic acid synthetase; Seryl-transfer RNA synthetase; Seryl-tRNA synthetase; Synthetase, seryl-transfer ribonucleate
Chimnaronk 2004a, Names used: SerRS
Gibbons 2004, Protein: Sars2 (Q9JJL8)
Gibbons 2004, Names used: mSerRS
Chimnaronk 2005, Protein: SARS2 (Q9N0F3)
Chimnaronk 2005, Names used: mtSerRS
Ahel 2005, Names used: bacterial type seryl-tRNA synthetase; methanogenic type seryl-tRNA synthetase; SerRS
Lukash 2004, Names used: SerRS
Korencic 2004, Names used: bacterial SerRS; methanogenic SerRS; SerRS
Foerster 2007, Protein: serS (P34945)
Foerster 2007, Names used: SerRS; Seryl-tRNA synthetase
Bilokapic 2006, Names used: SerRS; Seryl-tRNA synthetase
Godinic 2007, Names used: SerRS; Seryl-tRNA synthetase
Garg 2006, Protein: serS2 (Q82KS8) (gene serS2) [Streptomyces avermitilis]; serS (Q9ZBX1) (gene serS) [Streptomyces coelicolor]; serS (Q84F26) (a valanimycin producing organism, strain MG456-hF10, genes vlmL and svsR, the latter is a housekeeping gene, gene SerRS) [Streptomyces viridifaciens]
Garg 2006, Names used: SerRS [Streptomyces coelicolor, Streptomyces viridifaciens]; SerRS2 [Streptomyces avermitilis]; Seryl-tRNA synthetase [Streptomyces coelicolor, Streptomyces viridifaciens]; SvsR [Streptomyces viridifaciens]; VlmL [Streptomyces viridifaciens]
Geslain 2006, Protein: gene SerS [Trypanosoma brucei]; Tc00.1047053511163.10 (Q4CW46) (fragment; gene SerS) [Trypanosoma cruzi]
Geslain 2006, Names used: SerRS [Trypanosoma brucei, Trypanosoma cruzi]; Seryl-tRNA synthetase [Trypanosoma brucei, Trypanosoma cruzi]